# Focal adhesion sites;Plasma membrane
Organism: Homo sapiens
Source: HPA subcellular, additional location

Members (2):
1. JAK2, PALMD